Type: protein
Organism: Homo sapiens

Curated causal relations that act on it:
2-cyclohexyl-6-methoxy-N-(1-propan-2-yl-4-piperidinyl)-7-[3-(1-pyrrolidinyl)propoxy]-4-quinazolinamine (chemical) down-regulates the activity of [this protein] by chemical inhibition.
  Evidence (PMID 26320100; in vitro): Using a small-molecule screen, we found that UNC0638, a selective inhibitor of EHMT1 and [this protein] histone methyltransferases, induces γ-globin expression.

Regulated entity: EHMT2
Identifier: Q96KQ7
Protein name: Histone-lysine N-methyltransferase EHMT2